Organism: Streptococcus agalactiae

Sub-pathway: pyruvate from D-glyceraldehyde 3-phosphate
Step 4 of 5: Enolase, gene eno, UniProt Q8RP81, EC 4.2.1.11
  (2R)-2-phosphoglycerate = phosphoenolpyruvate + H2O [RHEA:10164]
  Cofactors: Mg(2+)
  Location: Cytoplasm. Secreted. Cell surface
  Function: Catalyzes the reversible conversion of 2-phosphoglycerate (2-PG) into phosphoenolpyruvate (PEP). It is essential for the degradation of carbohydrates via glycolysis.
  Evidence for the pathway: by sequence model

Pathway: glycolysis (carbohydrate degradation) in Streptococcus agalactiae.
